Organism: Streptococcus pyogenes serotype M6 (strain ATCC BAA-946 / MGAS10394)

Member: Biotin carboxyl carrier protein of acetyl-CoA carboxylase, gene accB (M6_Spy1482), UniProt Q5XAE6
  Function: This protein is a component of the acetyl coenzyme A carboxylase complex; first, biotin carboxylase catalyzes the carboxylation of the carrier protein and then the transcarboxylase transfers the carboxyl group to form malonyl-CoA.
Member: Acyl carrier protein, gene acpP (M6_Spy1487), UniProt Q5XAE1
  Location: Cytoplasm
  Function: Carrier of the growing fatty acid chain in fatty acid biosynthesis.
  Evidence for the pathway: by sequence model
Member: Beta-ketoacyl-[acyl-carrier-protein] synthase III, gene fabH (M6_Spy1488), UniProt Q5XAE0, EC 2.3.1.180
  malonyl-[ACP] + acetyl-CoA + H(+) = 3-oxobutanoyl-[ACP] + CO2 + CoA [RHEA:12080]
  Location: Cytoplasm
  Function: Catalyzes the condensation reaction of fatty acid synthesis by the addition to an acyl acceptor of two carbons from malonyl-ACP. Catalyzes the first condensation reaction which initiates fatty acid synthesis and may therefore play a role in governing the total rate of fatty acid production. Possesses both acetoacetyl-ACP synthase and acetyl transacylase activities. Its substrate specificity determines the biosynthesis of branched-chain and/or straight-chain of fatty acids.
  Evidence for the pathway: by sequence model

Pathway: fatty acid biosynthesis (lipid metabolism) in Streptococcus pyogenes serotype M6 (strain ATCC BAA-946 / MGAS10394).
